Level of organisation: Individual
Organ: liver
Component: process hepatocellular carcinoma (D006528), action increased
Upstream events: Hyperplasia, Hyperplasia

Name: Promotion, Hepatocelluar carcinoma
Key event 334, AOP-Wiki

Part of:
- Uncharacterized liver damage leading to hepatocellular carcinoma (AOP 1, as adverse outcome)